Category: Actin filaments;Nuclear bodies
Organism: Homo sapiens
Source: HPA subcellular, main location

Members (2):
APBB3, ELMOD2